CHD8 (chromodomain helicase DNA binding protein 8)
Homo sapiens, TRRUST v2

Content: regulatory links found by sentence-based text mining and checked by hand

Activated targets (1):
- CCNE2 (cyclin E2): PMID 19255092

Targets, direction not stated (4):
- HOXA2 (homeobox A2): PMID 20085832
- MYC (MYC proto-oncogene, bHLH transcription factor): PMID 16949368
- TYMS (thymidylate synthetase): PMID 19255092
- BRCA1 (BRCA1 DNA repair associated): PMID 16949368
